Semustine
Homo sapiens, Comparative Toxicogenomics Database, MeSH D012673

Interactions in context:
- BIRC2 protein results in decreased susceptibility to Semustine (PMID 10815900)
- Semustine inhibits the reaction [SLC22A2 protein results in increased uptake of 4-(4-dimethylaminostyryl)-1-methylpyridinium] (PMID 21599003)
